Organism: Homo sapiens

Receptors in cell-cell communication lists:
1. CXCR1 (C-X-C chemokine receptor type 1): listed by MetaLinksDB; metabolite binding; score 800
2. SLC22A1 (Solute carrier family 22 member 1): listed by MetaLinksDB; metabolite inhibition; score 774
3. SLC22A11 (Solute carrier family 22 member 11): listed by MetaLinksDB; metabolite inhibition; score 753
4. SLC22A6 (Solute carrier family 22 member 6): listed by MetaLinksDB; metabolite inhibition; score 832
5. SLC22A7 (Solute carrier family 22 member 7): listed by MetaLinksDB; metabolite inhibition; score 794; score 793
6. SLC22A9 (Organic anion transporter 7): listed by MetaLinksDB; metabolite inhibition; score 772; score 771

Ligand: Ketoprofen